# C2b-C8x:*-*:C2b+C5a-C8x+C8y; C2b-C8x:*-*:C2b+C8y-C8x+C8y; C5a-C8y:S2a+*-*+O7x:C2b+O5a-C8x+O6a; O1a-O7x:*-C8y:C8y-C8y
KEGG reaction class RC03468 (atom-type changes at the reaction centre, the different atoms and the matched atoms)

[Substrate-product pairs]
- Scopoletin / 6-Hydroxyferuloyl-CoA

[Reactions]
- 6-Hydroxyferuloyl-CoA <=> Scopoletin + CoA (R11550)

[Pathways]
- Biosynthesis of various plant secondary metabolites (rn00999)
- Biosynthesis of secondary metabolites (rn01110)
